One subsystem of iACB23LX: Novel high-quality model of A. baumannii ATCC 17978 (BioModels MODEL2309120001), a genome-scale metabolic model of Acinetobacter baumannii ATCC 17978: 18 reactions and 14 genes.

1. Dihydrofolate:NAD+ oxidoreductase, EC 1.5.1.3
   Folate + H+ + Nicotinamide adenine dinucleotide - reduced => 7,8-Dihydrofolate + Nicotinamide adenine dinucleotide  (cytosol)
   Genes: YP_001083514.1

2. Dihydrofolate reductase, EC 1.5.1.3
   7,8-Dihydrofolate + H+ + Nicotinamide adenine dinucleotide phosphate - reduced <=> Nicotinamide adenine dinucleotide phosphate + 5,6,7,8-Tetrahydrofolate  (cytosol)
   Genes: YP_001083514.1

3. Phosphoribosylaminoimidazolecarboxamide formyltransferase, EC 2.1.2.3
   10-Formyltetrahydrofolate + 5-Amino-1-(5-Phospho-D-ribosyl)imidazole-4-carboxamide <=> 5-Formamido-1-(5-phospho-D-ribosyl)imidazole-4-carboxamide + 5,6,7,8-Tetrahydrofolate  (cytosol)
   Genes: YP_001085216.1 or YP_001085217.1

4. Phosphoribosylglycinamide formyltransferase, EC 2.1.2.2
   10-Formyltetrahydrofolate + N1-(5-Phospho-D-ribosyl)glycinamide <=> N2-Formyl-N1-(5-phospho-D-ribosyl)glycinamide + H+ + 5,6,7,8-Tetrahydrofolate  (cytosol)
   Genes: YP_001084505.1 or YP_001085625.1

5. Glycine hydroxymethyltransferase, reversible, EC 2.1.2.1
   L-Serine + 5,6,7,8-Tetrahydrofolate <=> Glycine + H2O + 5,10-Methylenetetrahydrofolate  (cytosol)
   Genes: YP_001084099.1 or YP_001084223.1

6. Methylenetetrahydrofolate dehydrogenase (NADP), EC 1.5.1.5
   5,10-Methylenetetrahydrofolate + Nicotinamide adenine dinucleotide phosphate <=> 5,10-Methenyltetrahydrofolate + Nicotinamide adenine dinucleotide phosphate - reduced  (cytosol)
   Genes: YP_001085692.1

7. Methenyltetrahydrofolate cyclohydrolase, EC 1.5.1.15, 3.5.4.9
   H2O + 5,10-Methenyltetrahydrofolate <=> 10-Formyltetrahydrofolate + H+  (cytosol)
   Genes: YP_001085692.1

8. Formyltetrahydrofolate deformylase, EC 3.5.1.10
   10-Formyltetrahydrofolate + H2O => Formate + H+ + 5,6,7,8-Tetrahydrofolate  (cytosol)
   Genes: YP_001083508.1

9. Methenyltetrahydrofolate cyclohydrolase, EC 1.5.1.15, 3.5.4.9
   H2O + 5,10-Methenyltetrahydrofolate => 10-Formyltetrahydrofolate + H+  (cytosol)
   Genes: YP_001085692.1

10. 5,10-methylenetetrahydrofolate reductase (NADH), EC 1.5.1.20
   H+ + 5,10-Methylenetetrahydrofolate + Nicotinamide adenine dinucleotide - reduced => 5-Methyltetrahydrofolate + Nicotinamide adenine dinucleotide  (cytosol)
   Genes: YP_001084806.1 or YP_001085359.1

11. Methionine synthase, EC 2.1.1.13
   5-Methyltetrahydrofolate + L-Homocysteine => L-Methionine + 5,6,7,8-Tetrahydrofolate  (cytosol)
   Genes: YP_001084005.1

12. 5 10 methylenetetrahydrofolatereductase  NADPH, EC 1.5.1.20
   H+ + 5,10-Methylenetetrahydrofolate + Nicotinamide adenine dinucleotide phosphate - reduced => 5-Methyltetrahydrofolate + Nicotinamide adenine dinucleotide phosphate  (cytosol)
   Genes: YP_001084806.1 or YP_001085359.1

13. Thymidylate synthase, EC 2.1.1.45
   DUMP + 5,10-Methylenetetrahydrofolate => 7,8-Dihydrofolate + DTMP  (cytosol)
   Genes: YP_001083515.1

14. Dihydrofolate reductase (NAD+), EC 1.5.1.3
   7,8-Dihydrofolate + H+ + Nicotinamide adenine dinucleotide - reduced => Nicotinamide adenine dinucleotide + 5,6,7,8-Tetrahydrofolate  (cytosol)
   Genes: YP_001083514.1

15. Folate reductase, EC 1.5.1.3
   Folate + Nicotinamide adenine dinucleotide phosphate - reduced + H+ => 7,8-Dihydrofolate + Nicotinamide adenine dinucleotide phosphate  (cytosol)
   Genes: YP_001083514.1

16. 5 formethyltetrahydrofolate cyclo ligase, EC 6.3.3.2
   5-Formyltetrahydrofolate + ATP => ADP + 5,10-Methenyltetrahydrofolate + Phosphate  (cytosol)
   Genes: YP_001084068.1

17. 5,6,7,8-Tetrahydrofolate:NAD+ oxidoreductase, EC 1.5.1.3
   Folate + 2 H+ + 2 Nicotinamide adenine dinucleotide - reduced => 2 Nicotinamide adenine dinucleotide + 5,6,7,8-Tetrahydrofolate  (cytosol)
   Genes: YP_001083514.1

18. 5,6,7,8-Tetrahydrofolate:NADP+ oxidoreductase, EC 1.5.1.3
   Folate + 2 H+ + 2 Nicotinamide adenine dinucleotide phosphate - reduced => 2 Nicotinamide adenine dinucleotide phosphate + 5,6,7,8-Tetrahydrofolate  (cytosol)
   Genes: YP_001083514.1

Genes: YP_001085216.1, YP_001085217.1, YP_001083514.1, YP_001084068.1, YP_001083508.1, YP_001084505.1, YP_001085625.1, YP_001084099.1, YP_001084223.1, YP_001084005.1, YP_001085692.1, YP_001084806.1, YP_001085359.1, YP_001083515.1

Subsystem: One carbon pool by folate